EC 2.3.1.48: histone acetyltransferase (BRENDA) (part 1 of 26)
Synonyms: acetyltransferase, histone, Ada2/Ada3/Gcn5 complex, arginine methyltransferase A, arginine methyltransferase B, At3g14980, ATAC2, ATase1, ATase2, Cbp, CBP histone acetyltransferase, chameau, CREB binding protein, CREB-binding protein, east1, ELO3, ELONGATA3, elongator protein 3, ELP3, enhancer-of-asymmetric leaves-two1, Enok, Esa1, factor acetyltransferase, FAT, Gcn5, Gcn5 HAT, Gcn5/PCAF histone acetyltransferase, GCN5b, general control non-derepressible 5, general control non-repressed protein5, general control nonderepressible 5, GNAT-related histone acetyltransferase complex, H4 lysine acetyltransferase, HAC1, HAG1, HAG3, HAG4, HAG5, HAM1, HAM2, HAT, HAT-B, HAT-B complex, Hat1, Hat1p, Hat2, HatB3.I, HBO1, histone (H4 K16) acetyltransferase, histone acetokinase, histone acetyl transferase, histone acetylase, histone acetyltransferase, histone acetyltransferase AtGCN5, histone acetyltransferase B, histone acetyltransferase Tip60, histone acetyltransferase-1, histone H3 acetyltransferase, histone H4 acetyltransferase, histone H4 lysine 16 acetyltransferase, histone transacetylase, histone/protein lysine acetyltransferase, HIV-1 Tat-interactive protein, hMOF, human acetylase binding to ORC1, Idm1, KAT, KAT11, KAT2, Kat2A, Kat2b, KAT5, KAT6, KAT6B, KAT8, Lsy-12, lysine acetyltransferase, lysine acetyltransferase p300, Mof, monocytic leukemia zinc finger, monocytic leukemia zinc finger protein, More, Morf, MORF histone acetyltransferases, MOZ, MOZ histone acetyltransferases, Moz related factor, Mst1, MYST protein lysine acetyltransferases, MYST-related histone acetyltransferase complex, MYST1, MYST4, NAA10, NAT4, NCOAT, NuA4 histone acetyltransferase, nuclear cytoplasmicO-GlcNAcase and acetyltransferase, nucleosome-histone acetyltransferase, p/CAF, P/CAF histone acetyltransferase, p300, p300 HAT, p300 histone acetyltransferase, p300/CBP, p300/CBP associated factor, p300/CBP histone acetyltransferase, P300/CBP-associated factor, p300/CBP-associated factor (pCAF), p300HAT, PCAF, PCAF histone acetyltransferases, PF11_0192, PfGCN5, PfGCN5 HAT, Piccolo NuA4 complex, Qkf, RmtA, RmtB, RPD3, Rtt109, SAS complex, Sas2, Sas3, TAF1, Tat interacting protein of 60 kDa, Tat-interactive protein, 60 kDa, tGCN5, TgMYST-B, Tip60, tumor suppressor histone H3 lysine 23 acetyltransferase, type B histone acetyltransferase, zMoz

Protein:
- Rattus norvegicus, Physarum polycephalum, Sus scrofa, Drosophila melanogaster, Artemia salina, Zea mays Cuzco, Tetrahymena thermophila, Aspergillus nidulans, Saccharomyces cerevisiae, Arabidopsis thaliana, Homo sapiens, Mus musculus, Plasmodium falciparum, Herpes simplex virus, Gallus gallus, Caenorhabditis elegans, Saccharomyces cerevisiae BY4705, Vitis vinifera, Mammalia, Lachancea kluyveri, Toxoplasma gondii, Human alphaherpesvirus 1, Mus musculus C57BL/6, Saccharomyces cerevisiae D273-10B/A1, Saccharomyces cerevisiae W303-1A, Acinetobacter baumannii, Actinosynnema mirum, Actinosynnema mirum DSM 43827, Streptomyces venezuelae, Streptomyces venezuelae DSM 40230 [Fukushima 1980, Lopez-Rodas 1992, Attisano 1990, Kelner 1984, Wiktorowicz 1981, Wiktorowicz 1982, Wiegand 1981, Cano 1979, Eberharter 1996, Poux 2002, Trojer 2004, Sklenar 2004, Bertrand 2003, Lemercier 2003, Poveda 2004, Shia 2005, Pelletier 2003, Benson 2004, Taipale 2005, Carrozza 2003, Bardag-Gorce 2007, Toleman 2006, Karanam 2006, Mai 2006, Mantelingu 2007]
- further papers [Barrios 2007, Stimson 2005, Guidez 2005, Huang 2005, Ciurciu 2006, Gong 2006, Deng 2007, Sun 2005, Servet 2008, Lee 2007, Sung 2008, Souto 2008, Tahan 2008, Cui 2008, Buczek-Thomas 2008, Morimoto 2008, Costi 2007, Yang 2007, Badri 2008, Kutluay 2008, Barman 2008, Achour 2009, Dmitriev 2008, Voss 2009, Mai 2009]
- further papers [Voloshchuk 2009, Gorsuch 2009, Katsumoto 2008, Yang 2010, Ghizzoni 2009, Leemhuis 2008, Iizuka 2009, Miotto 2008, Karukurichi 2010, Chen 2008, Ravindra 2009, Ko 2009, Fillingham 2008, Guelman 2009, Miotto 2010, Aquea 2010, Kim 2009b, Calao 2008, Yang 2011, Furdas 2011, Milite 2011, Xue-Franzen 2010, Li 2012a, Yuan 2012, Banerjee 2012]
- further papers [OMeara 2010, Vonlaufen 2010, He 2011, Li 2011, Kadiyala 2012, Zhao 2012, Kalamvoki 2011, Li 2012b, Kolonko 2010, Liu 2013, Kikuchi 2015, Secci 2014, Zhang 2015, Zheng 2013, Feller 2015, Ouyang 2019, Aquea 2017, Tomar 2020, Zhang 2018a, Huang 2019, Thorsheim 2016, Zhang 2016]
- 2 enzyme forms NI and NII from nucleus and 2 enzyme forms CI and CII from cytoplasm; Rattus norvegicus [Yukioka 1984]
- 2 enzyme forms: A and B; Pisum sativum, Rattus norvegicus [Sendra 1986, Libby 1980, Garcea 1980]
- 3 enzyme forms: A, B1, B2; Rattus norvegicus [Gallwitz 1972]
- C57BL/6 mice; Mus musculus, Mus musculus C57BL/6 [Perez-Campo 2009]
- Columbia-0 ecotype; Arabidopsis thaliana [Cohen 2009]
- Esa1 gene; Saccharomyces cerevisiae [Clarke 1999]
- GCN5; Homo sapiens GCN5, Tetrahymena thermophila, Tetrahymena thermophila GCN5, Homo sapiens, Tetrahymena sp., Tetrahymena sp. GCN5 [Herrera 1997, Berger 1999, Trievel 2000, Poux 2002, Hasan 2002, Langer 2002, Berndsen 2008]
- GCN5; PCAF protein; Homo sapiens [Trievel 2000, Hasan 2002, Langer 2002]
- GCN5; recombinant enzyme hPCAF, i.e. human p300/CBP associated factor; Homo sapiens [Herrera 1997, Berger 1999]
- HBO1, Mof, Enok, and chameau; Drosophila melanogaster [Voss 2009]
- HIV-1; Human immunodeficiency virus 1 [Yang 2014]
- MNof, Tip60, Qkf, Moz, and Morf; Mus musculus [Voss 2009]
- PCAF and CBP; Mus musculus [Li 2010]
- PCAF protein; Homo sapiens [Tanner 2000a, Lau 2000]
- Sas3 gene; Saccharomyces cerevisiae [Takechi 1999]
- Swiss albino mice, 2 months old; Mus musculus [Ravindra 2009]
- Tip60, p/CAF, and p300; Homo sapiens [Berndsen 2008]
- calf; Bos taurus [Cullis 1982, Wong 1980, Wong 1991, Wong 1985, Belikoff 1980]
- calf; 2 enzyme forms: A and B; Bos taurus [Libby 1978]
- calf; 3 enzyme forms: A, B, C; Bos taurus [Sures 1980]
- clinical isolate SC5314, ORF19.7491; Candida albicans [Lopes da Rosa 2010]
- diverse strains; Saccharomyces cerevisiae [Decker 2008]
- diverse strains, overview; Schizosaccharomyces pombe [Gomez 2008]
- ecotype Wassilewskija, genes gcn5-1 and gcn5-2; Arabidopsis thaliana [Kim 2009a]
- enzyme form A and B; Saccharomyces cerevisiae [Lopez-Rodas 1985, Travis 1984]
- enzyme form B; Pisum sativum, Zea mays [Salvador 1985, Eberharter 1996]
- enzyme form B; cv. Lincoln; Pisum sativum [Mingarro 1993]
- enzyme forms A, B and DB; Bos taurus [Bohm 1980]

References:
[Gallwitz 1972] Gallwitz, D.; Sures, I. Histone acetylation. Purification and properties of three histone-specific acetyltransferases from rat thymus nuclei (1972), Biochim. Biophys. Acta, 263, 315-328.
[Libby 1978] Libby, P.R. Calf liver nuclear N-acetyltransferases. Purification and properties of two enzymes with both spermidine acetyltransferase and histone acetyltransferase activities (1978), J. Biol. Chem., 253, 233-237.
[Fukushima 1980] Fukushima, M.; Ota, K.; Fujimoto, D.; Horiuchi, K. Nucleosome-histone acetyltransferase from rat liver chromatin (1980), Biochem. Biophys. Res. Commun., 92, 1409-1414.
[Sendra 1986] Sendra, R.; Salvador, M.L.; Lopez-Rodas, G.; Tordera, V.; Franco, L. A plant histone acetyltransferase specific for H3 in nucleosomes (1986), Plant Sci., 46, 189-194.
[Salvador 1985] Salvador, M.L.; Sendra, R.; Lopez-Rodas, G.; Tordera, V.; Franco, L. On the ubiquitous presence of histone acetyltransferase B in eukaryotes (1985), FEBS Lett., 191, 55-58.
[Libby 1980] Libby, P.R. Rat liver nuclear N-acetyltransferases: separation of two enzymes with both histone and spermidine acetyltransferase activity (1980), Arch. Biochem. Biophys., 203, 384-389.
[Lopez-Rodas 1985] Lopez-Rodas, G.; Perez-Ortin, J.E.; Tordera, V.; Salvador, M.L.; Franco, L. Partial purification and properties of two histone acetyltransferases from the yeast, Saccharomyces cerevisiae (1985), Arch. Biochem. Biophys., 239, 184-190.
[Lopez-Rodas 1992] Lopez-Rodas, G.; Brosch, G.; Golderer, G.; Lindner, H.; Grobner, P.; Loidl, P. Enzymes involved in the dynamic equilibrium of core histone acetylation of Physarum polycephalum (1992), FEBS Lett., 296, 82-86.
[Attisano 1990] Attisano, L.; Lewis, P.N. Purification and characterization of two porcine liver nuclear histone acetyltransferases (1990), J. Biol. Chem., 265, 3949-3955.
[Travis 1984] Travis, G.H.; Colavito-Shepanski, M.; Grunstein, M. Extensive purification and characterization of chromatin-bound histone acetyltransferase from Saccharomyces cerevisiae (1984), J. Biol. Chem., 259, 14406-14412.
[Yukioka 1984] Yukioka, M.; Sasaki, S.; Qi, S.L.; Inoue, A. Two species of histone acetyltransferase in rat liver nuclei (1984), J. Biol. Chem., 259, 8372-8377.
[Kelner 1984] Kelner, D.N.; McCarty, K.S. Porcine liver nuclear histone acetyltransferase. Partial purification and basic properties (1984), J. Biol. Chem., 259, 3413-3419.
[Cullis 1982] Cullis, P.M.; Wolfenden, R.; Cousens, L.S.; Alberts, B.M. Inhibition of histone acetylation by N-[2-(S-coenzyme A)acetyl] spermidine amide, a multisubstrate analog (1982), J. Biol. Chem., 257, 12165-12169.
[Wiktorowicz 1981] Wiktorowicz, J.E.; Campos, K.L.; Bonner, J. Substrate and product inhibition initial rate kinetics of histone acetyltransferase (1981), Biochemistry, 20, 1464-1467.
[Wong 1980] Wong, L.J.C. Effect of sea urchin sperm chromatin on histone acetylation (1980), Biochem. Biophys. Res. Commun., 97, 1362-1369.
[Wong 1991] Wong, L.J.C.; Sharpe, D.J.; Wong, S.S. High-mobility group and other nonhistone substrates for nuclear histone N-acetyltransferase (1991), Biochem. Genet., 29, 461-475.
[Wong 1985] Wong, L.J.; Patton, W.F. Salt inhibition of nuclear histone acetyltransferase from calf thymus (1985), Int. J. Biochem., 17, 123-126.
[Wiktorowicz 1982] Wiktorowicz, J.E.; Bonner, J. Studies on histone acetyltransferase. Partial purification and basic properties (1982), J. Biol. Chem., 257, 12893-12900.
[Wiegand 1981] Wiegand, R.C.; Brutlag, D.L. Histone acetylase from Drosophila melanogaster specific for H4 (1981), J. Biol. Chem., 256, 4578-4583.
[Garcea 1980] Garcea, R.L.; Alberts, B.M. Comparative studies of histone acetylation in nucleosomes, nuclei, and intact cells. Evidence for special factors which modify acetylase action (1980), J. Biol. Chem., 255, 11454-11463.
[Belikoff 1980] Belikoff, E.; Wong, L.J.; Alberts, B.M. Extensive purification of histone acetylase A, the major histone N-acetyl transferase activity detected in mammalian cell nuclei (1980), J. Biol. Chem., 255, 11448-11453.
[Sures 1980] Sures, I.; Gallwitz, D. Histone-specific acetyltransferases from calf thymus. Isolation, properties, and substrate specificity of three different enzymes (1980), Biochemistry, 19, 943-951.
[Bohm 1980] Bohm, J.; Schlaeger, E.J.; Knippers, R. Acetylation of nucleosomal histones in vitro (1980), Eur. J. Biochem., 112, 353-362.
[Cano 1979] Cano, A.; Pestana, A. Purification and properties of a histone acetyltransferase from Artemia salina, highly efficient with H1 histone (1979), Eur. J. Biochem., 97, 65-72.
[Eberharter 1996] Eberharter, A.; Lechner, T.; Goralik-Schramel, M.; Loidl, P. Purification and characterization of the cytoplasmic histone acetyltransferase B of maize embryos (1996), FEBS Lett., 386, 75-81.
[Mingarro 1993] Mingarro, I.; Sendra, R.; Salvador, M.L.; Franco, L. Site specificity of pea histone acetyltransferase B in vitro (1993), J. Biol. Chem., 268, 13248-13252.
[Herrera 1997] Herrera, J.E.; Bergel, M.; Yang, X.J.; Nakatani, Y.; Bustin, M. The histone acetyltransferase activity of human GCN5 and PCAF is stabilized by coenzymes (1997), J. Biol. Chem., 272, 27253-27258.
[Berger 1999] Berger, S.L. Gene activation by histone and factor acetyltransferases (1999), Curr. Opin. Cell Biol., 11, 336-341.
[Takechi 1999] Takechi, S.; Nakayama, T. Sas3 is a histone acetyltransferase and requires a zinc finger motif (1999), Biochem. Biophys. Res. Commun., 266, 405-410.
[Clarke 1999] Clarke, A.S.; Lowell, J.E.; Jacobson, S.J.; Pillus, L. Esa1p is an essential histone acetyltransferase required for cell cycle progression (1999), Mol. Cell. Biol., 19, 2515-2526.
[Tanner 2000a] Tanner, K.G.; Langer, M.R.; Denu, J.M. Kinetic mechanism of human histone acetyltransferase P/CAF (2000), Biochemistry, 39, 11961-11969.
[Lau 2000] Lau, O.D.; Courtney, A.D.; Vassilev, A.; Marzilli, L.A.; Cotter, R.J.; Nakatani, Y.; Cole, P.A. P300/CBP-associated factor histone acetyltransferase processing of a peptide substrate. Kinetic analysis of the catalytic mechanism (2000), J. Biol. Chem., 275, 21953-21959.
[Trievel 2000] Trievel, R.C.; Li, F.Y.; Marmorstein, R. Application of a fluorescent histone acetyltransferase assay to probe the substrate specificity of the human p300/CBP-associated factor (2000), Anal. Biochem., 287, 319-328.
[Poux 2002] Poux, A.N.; Cebrat, M.; Kim, C.M.; Cole, P.A.; Marmorstein, R. Structure of the GCN5 histone acetyltransferase bound to a bisubstrate inhibitor (2002), Proc. Natl. Acad. Sci. USA, 99, 14065-14070.
[Hasan 2002] Hasan, S.; Hottiger, M.O. Histone acetyl transferases: a role in DNA repair and DNA replication (2002), J. Mol. Med., 80, 463-474.
[Langer 2002] Langer, M.R.; Fry, C.J.; Peterson, C.L.; Denu, J.M. Modulating acetyl-CoA binding in the GCN5 family of histone acetyltransferases (2002), J. Biol. Chem., 277, 27337-27344.
[Trojer 2004] Trojer, P.; Dangl, M.; Bauer, I.; Graessle, S.; Loidl, P.; Brosch, G. Histone methyltransferases in Aspergillus nidulans: evidence for a novel enzyme with a unique substrate specificity (2004), Biochemistry, 43, 10834-10843.
[Sklenar 2004] Sklenar, A.R.; Parthun, M.R. Characterization of yeast histone H3-specific type B histone acetyltransferases identifies an ADA2-independent Gcn5p activity (2004), BMC Biochem., 5, 11.
[Bertrand 2003] Bertrand, C.; Bergounioux, C.; Domenichini, S.; Delarue, M.; Zhou, D.X. Arabidopsis histone acetyltransferase AtGCN5 regulates the floral meristem activity through the WUSCHEL/AGAMOUS pathway (2003), J. Biol. Chem., 278, 28246-28251.
[Lemercier 2003] Lemercier, C.; Legube, G.; Caron, C.; Louwagie, M.; Garin, J.; Trouche, D.; Khochbin, S. Tip60 acetyltransferase activity is controlled by phosphorylation (2003), J. Biol. Chem., 278, 4713-4718.
[Poveda 2004] Poveda, A.; Pamblanco, M.; Tafrov, S.; Tordera, V.; Sternglanz, R.; Sendra, R. Hif1 is a component of yeast histone acetyltransferase B, a complex mainly localized in the nucleus (2004), J. Biol. Chem., 279, 16033-16043.
[Shia 2005] Shia, W.J.; Osada, S.; Florens, L.; Swanson, S.K.; Washburn, M.P.; Workman, J.L. Characterization of the yeast trimeric-SAS acetyltransferase complex (2005), J. Biol. Chem., 280, 11987-11994.
[Pelletier 2003] Pelletier, N.; Champagne, N.; Lim, H.; Yang, X.J. Expression, purification, and analysis of MOZ and MORF histone acetyltransferases (2003), Methods, 31, 24-32.
[Benson 2004] Benson, L.J.; Annunziato, A.T. In vitro analysis of histone acetyltransferase activity (2004), Methods, 33, 45-52.
[Taipale 2005] Taipale, M.; Rea, S.; Richter, K.; Vilar, A.; Lichter, P.; Imhof, A.; Akhtar, A. hMOF histone acetyltransferase is required for histone H4 lysine 16 acetylation in mammalian cells (2005), Mol. Cell. Biol., 25, 6798-6810.
[Carrozza 2003] Carrozza, M.J.; Utley, R.T.; Workman, J.L.; Cote, J. The diverse functions of histone acetyltransferase complexes (2003), Trends Genet., 19, 321-329.
[Bardag-Gorce 2007] Bardag-Gorce, F.; French, B.A.; Joyce, M.; Baires, M.; Montgomery, R.O.; Li, J.; French, S. Histone acetyltransferase p300 modulates gene expression in an epigenetic manner at high blood alcohol levels (2007), Exp. Mol. Pathol., 82, 197-202.
[Toleman 2006] Toleman, C.A.; Paterson, A.J.; Kudlow, J.E. The histone acetyltransferase NCOAT contains a zinc finger-like motif involved in substrate recognition (2006), J. Biol. Chem., 281, 3918-3925.
[Karanam 2006] Karanam, B.; Jiang, L.; Wang, L.; Kelleher, N.L.; Cole, P.A. Kinetic and mass spectrometric analysis of p300 histone acetyltransferase domain autoacetylation (2006), J. Biol. Chem., 281, 40292-40301.
[Mai 2006] Mai, A.; Rotili, D.; Tarantino, D.; Ornaghi, P.; Tosi, F.; Vicidomini, C.; Sbardella, G.; Nebbioso, A.; Miceli, M.; Altucci, L.; Filetici, P. Small-molecule inhibitors of histone acetyltransferase activity: identification and biological properties (2006), J. Med. Chem., 49, 6897-6907.
[Mantelingu 2007] Mantelingu, K.; Kishore, A.H.; Balasubramanyam, K.; Kumar, G.V.; Altaf, M.; Swamy, S.N.; Selvi, R.; Das, C.; Narayana, C.; Rangappa, K.S.; Kundu, T.K. Activation of p300 histone acetyltransferase by small molecules altering enzyme structure: probed by surface-enhanced Raman spectroscopy (2007), J. Phys. Chem. B, 111, 4527-4534.
[Barrios 2007] Barrios, A.; Selleck, W.; Hnatkovich, B.; Kramer, R.; Sermwittayawong, D.; Tan, S. Expression and purification of recombinant yeast Ada2/Ada3/Gcn5 and Piccolo NuA4 histone acetyltransferase complexes (2007), Methods, 41, 271-277.
[Stimson 2005] Stimson, L.; Rowlands, M.G.; Newbatt, Y.M.; Smith, N.F.; Raynaud, F.I.; Rogers, P.; Bavetsias, V.; Gorsuch, S.; Jarman, M.; Bannister, A.; Kouzarides, T.; McDonald, E.; Workman, P.; Aherne, G.W. Isothiazolones as inhibitors of PCAF and p300 histone acetyltransferase activity (2005), Mol. Cancer Ther., 4, 1521-1532.
[Guidez 2005] Guidez, F.; Howell, L.; Isalan, M.; Cebrat, M.; Alani, R.M.; Ivins, S.; Hormaeche, I.; McConnell, M.J.; Pierce, S.; Cole, P.A.; Licht, J.; Zelent, A. Histone acetyltransferase activity of p300 is required for transcriptional repression by the promyelocytic leukemia zinc finger protein (2005), Mol. Cell. Biol., 25, 5552-5566.
[Huang 2005] Huang, W.C.; Chen, C.C. Akt phosphorylation of p300 at Ser-1834 is essential for its histone acetyltransferase and transcriptional activity (2005), Mol. Cell. Biol., 25, 6592-6602.
[Ciurciu 2006] Ciurciu, A.; Komonyi, O.; Pankotai, T.; Boros, I.M. The Drosophila histone acetyltransferase Gcn5 and transcriptional adaptor Ada2a are involved in nucleosomal histone H4 acetylation (2006), Mol. Cell. Biol., 26, 9413-9423.
[Gong 2006] Gong, J.; Zhu, J.; Goodman, O.B.; Pestell, R.G.; Schlegel, P.N.; Nanus, D.M.; Shen, R. Activation of p300 histone acetyltransferase activity and acetylation of the androgen receptor by bombesin in prostate cancer cells (2006), Oncogene, 25, 2011-2021.
[Deng 2007] Deng, W.; Liu, C.; Pei, Y.; Deng, X.; Niu, L.; Cao, X. Involvement of the histone acetyltransferase AtHAC1 in the regulation of flowering time via repression of flowering locus C in Arabidopsis (2007), Plant Physiol., 143, 1660-1668.
[Sun 2005] Sun, Y.; Jiang, X.; Chen, S.; Fernandes, N.; Price, B.D. A role for the Tip60 histone acetyltransferase in the acetylation and activation of ATM (2005), Proc. Natl. Acad. Sci. USA, 102, 13182-13187.
[Servet 2008] Servet, C.; Benhamed, M.; Latrasse, D.; Kim, W.; Delarue, M.; Zhou, D.X. Characterization of a phosphatase 2C protein as an interacting partner of the histone acetyltransferase GCN5 in Arabidopsis (2008), Biochim. Biophys. Acta, 1779, 376-382.
[Lee 2007] Lee, Y.H.; Hong, S.W.; Jun, W.; Cho, H.Y.; Kim, H.C.; Jung, M.G.; Wong, J.; Kim, H.I.; Kim, C.H.; Yoon, H.G. Anti-histone acetyltransferase activity from allspice extracts inhibits androgen receptor-dependent prostate cancer cell growth (2007), Biosci. Biotechnol. Biochem., 71, 2712-2719.
[Sung 2008] Sung, B.; Pandey, M.K.; Ahn, K.S.; Yi, T.; Chaturvedi, M.M.; Liu, M.; Aggarwal, B.B. Anacardic acid (6-nonadecyl salicylic acid), an inhibitor of histone acetyltransferase, suppresses expression of nuclear factor-kappaB-regulated gene products involved in cell survival, proliferation, invasion, and inflammation through inhibition of the i (2008), Blood, 111, 4880-4891.
[Souto 2008] Souto, J.A.; Conte, M.; Alvarez, R.; Nebbioso, A.; Carafa, V.; Altucci, L.; de Lera, A.R. Synthesis of benzamides related to anacardic acid and their histone acetyltransferase (HAT) inhibitory activities (2008), ChemMedChem, 3, 1435-1442.
[Tahan 2008] Tahan, F.; Jazrawi, E.; Moodley, T.; Rovati, G.E.; Adcock, I.M. Montelukast inhibits tumour necrosis factor-alpha-mediated interleukin-8 expression through inhibition of nuclear factor-kappaB p65-associated histone acetyltransferase activity (2008), Clin. Exp. Allergy, 38, 805-811.
[Cui 2008] Cui, L.; Miao, J.; Furuya, T.; Fan, Q.; Li, X.; Rathod, P.K.; Su, X.Z.; Cui, L. Histone acetyltransferase inhibitor anacardic acid causes changes in global gene expression during in vitro Plasmodium falciparum development (2008), Eukaryot. Cell, 7, 1200-1210.
[Buczek-Thomas 2008] Buczek-Thomas, J.A.; Hsia, E.; Rich, C.B.; Foster, J.A.; Nugent, M.A. Inhibition of histone acetyltransferase by glycosaminoglycans (2008), J. Cell. Biochem., 105, 108-120.
[Morimoto 2008] Morimoto, T.; Sunagawa, Y.; Kawamura, T.; Takaya, T.; Wada, H.; Nagasawa, A.; Komeda, M.; Fujita, M.; Shimatsu, A.; Kita, T.; Hasegawa, K. The dietary compound curcumin inhibits p300 histone acetyltransferase activity and prevents heart failure in rats (2008), J. Clin. Invest., 118, 868-878.
[Costi 2007] Costi, R.; Di Santo, R.; Artico, M.; Miele, G.; Valentini, P.; Novellino, E.; Cereseto, A. Cinnamoyl compounds as simple molecules that inhibit p300 histone acetyltransferase (2007), J. Med. Chem., 50, 1973-1977.
[Yang 2007] Yang, Y.; Wolf, L.V.; Cvekl, A. Distinct embryonic expression and localization of CBP and p300 histone acetyltransferases at the mouse alphaA-crystallin locus in lens (2007), J. Mol. Biol., 369, 917-926.
[Badri 2008] Badri, K.R.; Zhou, Y.; Dhru, U.; Aramgam, S.; Schuger, L. Tension Induced/inhibited Proteins (TIPs) are novel partners of the histone acetyltransferase p300: TIPs SANT domain in p300 activity and TIP-6-induced adipogenesis (2008), Mol. Cell. Biol., 28, 6358-6372.
[Kutluay 2008] Kutluay, S.B.; Doroghazi, J.; Roemer, M.E.; Triezenberg, S.J. Curcumin inhibits herpes simplex virus immediate-early gene expression by a mechanism independent of p300/CBP histone acetyltransferase activity (2008), Virology, 373, 239-247.
[Barman 2008] Barman, H.K.; Takami, Y.; Nishijima, H.; Shibahara, K.; Sanematsu, F.; Nakayama, T. Histone acetyltransferase-1 regulates integrity of cytosolic histone H3-H4 containing complex (2008), Biochem. Biophys. Res. Commun., 373, 624-630.
[Achour 2009] Achour, M.; Fuhrmann, G.; Alhosin, M.; Ronde, P.; Chataigneau, T.; Mousli, M.; Schini-Kerth, V.B.; Bronner, C. UHRF1 recruits the histone acetyltransferase Tip60 and controls its expression and activity (2009), Biochem. Biophys. Res. Commun., 390, 523-528.
[Dmitriev 2008] Dmitriev, R.I.; Shakhparonov, M.I.; Pestov, N.B. Structure and function of MYST1 histone acetyltransferase in the interactome of animal cells (2008), Biochemistry (Moscow), 73, 839-852.
[Voss 2009] Voss, A.K.; Thomas, T. MYST family histone acetyltransferases take center stage in stem cells and development (2009), Bioessays, 31, 1050-1061.
[Mai 2009] Mai, A.; Rotili, D.; Tarantino, D.; Nebbioso, A.; Castellano, S.; Sbardella, G.; Tini, M.; Altucci, L. Identification of 4-hydroxyquinolines inhibitors of p300/CBP histone acetyltransferases (2009), Bioorg. Med. Chem. Lett., 19, 1132-1135.
[Voloshchuk 2009] Voloshchuk, N.; Zhu, A.Y.; Snydacker, D.; Montclare, J.K. Positional effects of monofluorinated phenylalanines on histone acetyltransferase stability and activity (2009), Bioorg. Med. Chem. Lett., 19, 5449-5451.
[Gorsuch 2009] Gorsuch, S.; Bavetsias, V.; Rowlands, M.G.; Aherne, G.W.; Workman, P.; Jarman, M.; McDonald, E. Synthesis of isothiazol-3-one derivatives as inhibitors of histone acetyltransferases (HATs) (2009), Bioorg. Med. Chem., 17, 467-474.
[Perez-Campo 2009] Perez-Campo, F.M.; Borrow, J.; Kouskoff, V.; Lacaud, G. The histone acetyl transferase activity of monocytic leukemia zinc finger is critical for the proliferation of hematopoietic precursors (2009), Blood, 113, 4866-4874.
[Li 2010] Li, X.; Hu, X.; Patel, B.; Zhou, Z.; Liang, S.; Ybarra, R.; Qiu, Y.; Felsenfeld, G.; Bungert, J.; Huang, S. H4R3 methylation facilitates beta-globin transcription by regulating histone acetyltransferase binding and H3 acetylation (2010), Blood, 115, 2028-2037.
[Katsumoto 2008] Katsumoto, T.; Yoshida, N.; Kitabayashi, I. Roles of the histone acetyltransferase monocytic leukemia zinc finger protein in normal and malignant hematopoiesis (2008), Cancer Sci., 99, 1523-1527.
[Kim 2009a] Kim, W.; Benhamed, M.; Servet, C.; Latrasse, D.; Zhang, W.; Delarue, M.; Zhou, D.X. Histone acetyltransferase GCN5 interferes with the miRNA pathway in Arabidopsis (2009), Cell Res., 19, 899-909.
[Berndsen 2008] Berndsen, C.E.; Denu, J.M. Catalysis and substrate selection by histone/protein lysine acetyltransferases (2008), Curr. Opin. Struct. Biol., 18, 682-689.
[Yang 2010] Yang, J.H.; Freudenreich, C.H. The Rtt109 histone acetyltransferase facilitates error-free replication to prevent CAG/CTG repeat contractions (2010), DNA Repair, 9, 414-420.
[Ghizzoni 2009] Ghizzoni, M.; Haisma, H.J.; Dekker, F.J. Reactivity of isothiazolones and isothiazolone-1-oxides in the inhibition of the PCAF histone acetyltransferase (2009), Eur. J. Med. Chem., 44, 4855-4861.
[Leemhuis 2008] Leemhuis, H.; Nightingale, K.P.; Hollfelder, F. Directed evolution of a histone acetyltransferase - enhancing thermostability, whilst maintaining catalytic activity and substrate specificity (2008), FEBS J., 275, 5635-5647.
[Iizuka 2009] Iizuka, M.; Takahashi, Y.; Mizzen, C.A.; Cook, R.G.; Fujita, M.; Allis, C.D.; Frierson, H.F.; Fukusato, T.; Smith, M.M. Histone acetyltransferase Hbo1: catalytic activity, cellular abundance, and links to primary cancers (2009), Gene, 436, 108-114.
[Miotto 2008] Miotto, B.; Struhl, K. HBO1 histone acetylase is a coactivator of the replication licensing factor Cdt1 (2008), Genes Dev., 22, 2633-2638.
[Decker 2008] Decker, P.V.; Yu, D.Y.; Iizuka, M.; Qiu, Q.; Smith, M.M. Catalytic-site mutations in the MYST family histone acetyltransferase Esa1 (2008), Genetics, 178, 1209-1220.
[Gomez 2008] Gomez, E.B.; Nugent, R.L.; Laria, S.; Forsburg, S.L. Schizosaccharomyces pombe histone acetyltransferase Mst1 (KAT5) is an essential protein required for damage response and chromosome segregation (2008), Genetics, 179, 757-771.
[Karukurichi 2010] Karukurichi, K.R.; Wang, L.; Uzasci, L.; Manlandro, C.M.; Wang, Q.; Cole, P.A. Analysis of p300/CBP histone acetyltransferase regulation using circular permutation and semisynthesis (2010), J. Am. Chem. Soc., 132, 1222-1223.
[Chen 2008] Chen, W.; Bacanamwo, M.; Harrison, D.G. Activation of p300 histone acetyltransferase activity is an early endothelial response to laminar shear stress and is essential for stimulation of endothelial nitric-oxide synthase mRNA transcription (2008), J. Biol. Chem., 283, 16293-16298.
[Ravindra 2009] Ravindra, K.C.; Selvi, B.R.; Arif, M.; Reddy, B.A.; Thanuja, G.R.; Agrawal, S.; Pradhan, S.K.; Nagashayana, N.; Dasgupta, D.; Kundu, T.K. Inhibition of lysine acetyltransferase KAT3B/p300 activity by a naturally occurring hydroxynaphthoquinone, plumbagin (2009), J. Biol. Chem., 284, 24453-24464.
[Ko 2009] Ko, M.H.; Puglielli, L. Two endoplasmic reticulum (ER)/ER intermediate compartment-based lysine acetyltransferases post-translationally regulate BACE1 levels (2009), J. Biol. Chem., 284, 2482-2492.
[Fillingham 2008] Fillingham, J.; Recht, J.; Silva, A.C.; Suter, B.; Emili, A.; Stagljar, I.; Krogan, N.J.; Allis, C.D.; Keogh, M.C.; Greenblatt, J.F. Chaperone control of the activity and specificity of the histone H3 acetyltransferase Rtt109 (2008), Mol. Cell. Biol., 28, 4342-4353.
[Guelman 2009] Guelman, S.; Kozuka, K.; Mao, Y.; Pham, V.; Solloway, M.J.; Wang, J.; Wu, J.; Lill, J.R.; Zha, J. The double-histone-acetyltransferase complex ATAC is essential for mammalian development (2009), Mol. Cell. Biol., 29, 1176-1188.
[Miotto 2010] Miotto, B.; Struhl, K. HBO1 histone acetylase activity is essential for DNA replication licensing and inhibited by geminin (2010), Mol. Cell, 37, 57-66.
[Aquea 2010] Aquea, F.; Timmermann, T.; Arce-Johnson, P. Analysis of histone acetyltransferase and deacetylase families of Vitis vinifera (2010), Plant Physiol. Biochem., 48, 194-199.
[Cohen 2009] Cohen, R.; Schocken, J.; Kaldis, A.; Vlachonasios, K.E.; Hark, A.T.; McCain, E.R. The histone acetyltransferase GCN5 affects the inflorescence meristem and stamen development in Arabidopsis (2009), Planta, 230, 1207-1221.
[Kim 2009b] Kim, M.K.; Shin, J.M.; Eun, H.C.; Chung, J.H. The role of p300 histone acetyltransferase in UV-induced histone modifications and MMP-1 gene transcription (2009), PLoS ONE, 4, e4864.
[Lopes da Rosa 2010] Lopes da Rosa, J.; Boyartchuk, V.L.; Zhu, L.J.; Kaufman, P.D. Histone acetyltransferase Rtt109 is required for Candida albicans pathogenesis (2010), Proc. Natl. Acad. Sci. USA, 107, 1594-1599.
[Calao 2008] Calao, M.; Burny, A.; Quivy, V.; Dekoninck, A.; Van Lint, C. A pervasive role of histone acetyltransferases and deacetylases in an NF-kappaB-signaling code (2008), Trends Biochem. Sci., 33, 339-349.
[Yang 2011] Yang, Y.Y.; Yu-Ying, Y.; Grammel, M.; Markus, G.; Hang, H.C.; Howard, H.C. Identification of lysine acetyltransferase p300 substrates using 4-pentynoyl-coenzyme A and bioorthogonal proteomics (2011), Bioorg. Med. Chem. Lett., 21, 4976-4979.
[Furdas 2011] Furdas, S.D.; Shekfeh, S.; Bissinger, E.M.; Wagner, J.M.; Schlimme, S.; Valkov, V.; Hendzel, M.; Jung, M.; Sippl, W. Synthesis and biological testing of novel pyridoisothiazolones as histone acetyltransferase inhibitors (2011), Bioorg. Med. Chem., 19, 3678-3689.
[Milite 2011] Milite, C.; Castellano, S.; Benedetti, R.; Tosco, A.; Ciliberti, C.; Vicidomini, C.; Boully, L.; Franci, G.; Altucci, L.; Mai, A.; Sbardella, G. Modulation of the activity of histone acetyltransferases by long chain alkylidenemalonates (LoCAMs) (2011), Bioorg. Med. Chem., 19, 3690-3701.
[Xue-Franzen 2010] Xue-Franzen, Y.; Johnsson, A.; Brodin, D.; Henriksson, J.; Buerglin, T.R.; Wright, A.P. Genome-wide characterisation of the Gcn5 histone acetyltransferase in budding yeast during stress adaptation reveals evolutionarily conserved and diverged roles (2010), BMC Genomics, 11, 200.
[Li 2012a] Li, X.; Li, L.; Pandey, R.; Byun, J.S.; Gardner, K.; Qin, Z.; Dou, Y. The histone acetyltransferase MOF is a key regulator of the embryonic stem cell core transcriptional network (2012), Cell stem cell, 11, 163-178.
[Yuan 2012] Yuan, H.; Rossetto, D.; Mellert, H.; Dang, W.; Srinivasan, M.; Johnson, J.; Hodawadekar, S.; Ding, E.C.; Speicher, K.; Abshiru, N.; Perry, R.; Wu, J.; Yang, C.; Zheng, Y.G.; Speicher, D.W.; Thibault, P.; Verreault, A.; Johnson, F.B.; Berger, S.L.; Sternglanz, R.; McMahon, S.B.; Cote, J.; Marmorstein, R. MYST protein acetyltransferase activity requires active site lysine autoacetylation (2012), EMBO J., 31, 58-70.
[Banerjee 2012] Banerjee, S.; M, A.; Rakshit, T.; Roy, N.S.; Kundu, T.K.; Roy, S.; Mukhopadhyay, R. Structural features of human histone acetyltransferase p300 and its complex with p53 (2012), FEBS Lett., 586, 3793-3798.
[OMeara 2010] OMeara, M.M.; Zhang, F.; Hobert, O. Maintenance of neuronal laterality in Caenorhabditis elegans through MYST histone acetyltransferase complex components LSY-12, LSY-13 and LIN-49 (2010), Genetics, 186, 1497-1502.
[Vonlaufen 2010] Vonlaufen, N.; Naguleswaran, A.; Coppens, I.; Sullivan, W.J. MYST family lysine acetyltransferase facilitates ataxia telangiectasia mutated (ATM) kinase-mediated DNA damage response in Toxoplasma gondii (2010), J. Biol. Chem., 285, 11154-11161.
[He 2011] He, T.; Hong, S.Y.; Huang, L.; Xue, W.; Yu, Z.; Kwon, H.; Kirk, M.; Ding, S.J.; Su, K.; Zhang, Z. Histone acetyltransferase p300 acetylates Pax5 and strongly enhances Pax5-mediated transcriptional activity (2011), J. Biol. Chem., 286, 14137-14145.
[Li 2011] Li, Y.; Jaramillo-Lambert, A.; Hao, J.; Yang, Y.; Zhu, W. The stability of histone acetyltransferase general control non-derepressible (Gcn) 5 is regulated by Cullin4-RING E3 ubiquitin ligase (2011), J. Biol. Chem., 286, 41344-41352.
[Kadiyala 2012] Kadiyala, C.S.; Zheng, L.; Du, Y.; Yohannes, E.; Kao, H.Y.; Miyagi, M.; Kern, T.S. Acetylation of retinal histones in diabetes increases inflammatory proteins: effects of minocycline and manipulation of histone acetyltransferase (HAT) and histone deacetylase (HDAC) (2012), J. Biol. Chem., 287, 25869-25880.
[Zhao 2012] Zhao, H.; Jin, S.; Gewirtz, A.M. The histone acetyltransferase TIP60 interacts with c-Myb and inactivates its transcriptional activity in human leukemia (2012), J. Biol. Chem., 287, 925-934.
[Kalamvoki 2011] Kalamvoki, M.; Roizman, B. The histone acetyltransferase CLOCK is an essential component of the herpes simplex virus 1 transcriptome that includes TFIID, ICP4, ICP27, and ICP22 (2011), J. Virol., 85, 9472-9477.
[Li 2012b] Li, Y.; Jaramillo-Lambert, A.N.; Yang, Y.; Williams, R.; Lee, N.H.; Zhu, W. And-1 is required for the stability of histone acetyltransferase Gcn5 (2012), Oncogene, 31, 643-652.
[Kolonko 2010] Kolonko, E.M.; Albaugh, B.N.; Lindner, S.E.; Chen, Y.; Satyshur, K.A.; Arnold, K.M.; Kaufman, P.D.; Keck, J.L.; Denu, J.M. Catalytic activation of histone acetyltransferase Rtt109 by a histone chaperone (2010), Proc. Natl. Acad. Sci. USA, 107, 20275-20280.
[Liu 2013] Liu, Z.; Luo, X.; Liu, L.; Zhao, W.; Guo, S.; Guo, Y.; Wang, N.; He, H.; Liao, X.; Ma, W.; Zhou, H.; Zhang, T. Histone acetyltransferase p300 promotes MKL1-mediated transactivation of catechol-O-methyltransferase gene (2013), Acta Biochim. Biophys. Sin. (Shanghai), 45, 1002-1010.
[Kikuchi 2015] Kikuchi, H.; Nakayama, M.; Kuribayashi, F.; Mimuro, H.; Imajoh-Ohmi, S.; Nishitoh, H.; Nakayama, T. Histone acetyltransferase PCAF is involved in transactivation of Bcl-6 and Pax5 genes in immature B cells (2015), Biochem. Biophys. Res. Commun., 467, 509-513.
[Secci 2014] Secci, D.; Carradori, S.; Bizzarri, B.; Bolasco, A.; Ballario, P.; Patramani, Z.; Fragapane, P.; Vernarecci, S.; Canzonetta, C.; Filetici, P. Synthesis of a novel series of thiazole-based histone acetyltransferase inhibitors (2014), Bioorg. Med. Chem., 22, 1680-1689.
[Yang 2014] Yang, C.; Ngo, L.; Zheng, Y.G. Rational design of substrate-based multivalent inhibitors of the histone acetyltransferase Tip60 (2014), ChemMedChem, 9, 537-541.
[Zhang 2015] Zhang, P.; Liu, Y.; Jin, C.; Zhang, M.; Tang, F.; Zhou, Y. Histone acetyltransferase GCN5 regulates osteogenic differentiation of mesenchymal stem cells by inhibiting NF-kappaB (2015), J. Bone Miner. Res., 31, 391-402.
[Zheng 2013] Zheng, X.; Gai, X.; Ding, F.; Lu, Z.; Tu, K.; Yao, Y.; Liu, Q. Histone acetyltransferase PCAF up-regulated cell apoptosis in hepatocellular carcinoma via acetylating histone H4 and inactivating AKT signaling (2013), Mol. Cancer, 12, 96.
[Feller 2015] Feller, C.; Forne, I.; Imhof, A.; Becker, P.B. Global and specific responses of the histone acetylome to systematic perturbation (2015), Mol. Cell, 57, 559-571.
[Ouyang 2019] Ouyang, C.; Mu, J.; Lu, Q.; Li, J.; Zhu, H.; Wang, Q.; Zou, M.H.; Xie, Z. Autophagic degradation of KAT2A/GCN5 promotes directional migration of vascular smooth muscle cells by reducing TUBA/alpha-tubulin acetylation (2019), Autophagy, 2019, 1-18 .
[Aquea 2017] Aquea, F.; Timmermann, T.; Herrera-Vasquez, A. Chemical inhibition of the histone acetyltransferase activity in Arabidopsis thaliana (2017), Biochem. Biophys. Res. Commun., 483, 664-668 .
[Tomar 2020] Tomar, J.; Hosur, R. Polyamine acetylation and substrate-induced oligomeric states in histone acetyltransferase of multiple drug resistant Acinetobacter baumannii (2020), Biochimie, 168, 268-276 .
[Zhang 2018a] Zhang, H.; Xu, X. Protein acetylation an important mechanism in actinobacteria (2018), Biosci. Rep., 38, BSR20170851 .
[Huang 2019] Huang, M.; Huang, J.; Zheng, Y.; Sun, Q. Histone acetyltransferase inhibitors An overview in synthesis, structure-activity relationship and molecular mechanism (2019), Eur. J. Med. Chem., 178, 259-286 .
[Thorsheim 2016] Thorsheim, K.; Persson, A.; Siegbahn, A.; Tykesson, E.; Westergren-Thorsson, G.; Mani, K.; Ellervik, U. Disubstituted naphthyl beta-D-xylopyranosides Synthesis, GAG priming, and histone acetyltransferase (HAT) inhibition (2016), Glycoconj. J., 33, 245-257 .
[Zhang 2016] Zhang, P.; Liu, Y.; Jin, C.; Zhang, M.; Tang, F.; Zhou, Y. Histone acetyltransferase GCN5 regulates osteogenic differentiation of mesenchymal stem cells by inhibiting NF-kappaB (2016), J. Bone Miner. Res., 31, 391-402 .